PDS5 (SGD:S000004681)
Organism: Saccharomyces cerevisiae S288C
Type: Gene Ontology causal activity model

Annotated activities:
- PDS5 acts in double-strand break repair [mutant phenotype: PMID 11448778]
- PDS5 acts in meiotic DNA double-strand break formation [mutant phenotype: PMID 31617566]
- PDS5 acts in homologous chromosome pairing at meiosis [mutant phenotype: PMID 19736318]
- PDS5 acts in meiotic cell cycle [mutant phenotype: PMID 15819623]
- PDS5 acts in mitotic chromosome condensation [mutant phenotype: PMID 11062262]
- PDS5 acts in mitotic sister chromatid cohesion [mutant phenotype: PMID 14623866]
- PDS5 acts in chromatin looping [mutant phenotype: PMID 32032532]
- PDS5 has structural molecule activity [mutant phenotype: PMID 11137006]
Other statements:
- PDS5 (located in condensed nuclear chromosome) [direct assay: PMID 11062262]
- PDS5 (located in cytosol) [direct assay: PMID 22932476]
- PDS5 (located in nucleus) [high throughput direct assay: PMID 22842922]
- PDS5 (part of meiotic recombination initiation complex) [direct assay: PMID 31617566]